A KEGG ortholog group

[Pathways]
  Cadherin signaling (map04519)

This ortholog is protocadherin Fat 2.
KEGG ortholog K28839
Symbol: FAT2

[Genes in model organisms]
  Homo sapiens (human): FAT2
